Bidkhori2012 - EGFR signalling in NSCLC (BioModels BIOMD0000000453) (part 2 of 2)

Organism: cellular organisms
Publication: PMID 23133538
Annotated as: GO:0007173, DOID:3908

Bidkhori2012 - EGFR signalling in NSCLC
The paper describes and compares two models on EGFR signalling between normal and NSCLC cells. Moreover, it is shown that ERK (MAPK), STAT and Akt factor's activation pattern are different between normal and NSCLA models. This model corresponds to EGFR signalling in NSCLA cells.
Created by The MathWorks, Inc. SimBiology tool, Version 3.3
This model is described in the article:
Modeling of tumor progression in NSCLC and intrinsic resistance to TKI in loss of PTEN expression.
Bidkhori G, Moeini A, Masoudi-Nejad A
PloS one [2012, 7(10):e48004]
Abstract:
EGFR signaling plays a very important role in NSCLC. It activates Ras/ERK, PI3K/Akt and STAT activation pathways. These are the main pathways for cell proliferation and survival. We have developed two mathematical models to relate to the different EGFR signaling in NSCLC and normal cells in the presence or absence of EGFR and PTEN mutations. The dynamics of downstream signaling pathways vary in the disease state and activation of some factors can be indicative of drug resistance. Our simulation denotes the effect of EGFR mutations and increased expression of certain factors in NSCLC EGFR signaling on each of the three pathways where levels of pERK, pSTAT and pAkt are increased. Over activation of ERK, Akt and STAT3 which are the main cell proliferation and survival factors act as promoting factors for tumor progression in NSCLC. In case of loss of PTEN, Akt activity level is considerably increased. Our simulation results show that in the presence of erlotinib, downstream factors i.e. pAkt, pSTAT3 and pERK are inhibited. However, in case of loss of PTEN expression in the presence of erlotinib, pAkt level would not decrease which demonstrates that these cells are resistant to erlotinib.

40. r52: Raf1active-pMEK => Raf1active + ppMEK
   modifier: Raf1active-pMEK
   rate = mw432640ec_11b9_484d_ba26_415538ab9a10 * mw12ba4000_d452_420c_be63_96d2848aca32
   with mw432640ec_11b9_484d_ba26_415538ab9a10 (k52) = 2.9
41. r53: ppMEK + ERK <=> ppMEK-ERK
   modifiers: ppMEK, ERK, ppMEK-ERK
   rate = mw11bb74b8_d908_46f0_ac4d_06e8dd1aa5ae * mwf816df4c_4593_4d23_990f_0d7c15ddde5d * mw7e23b961_186b_47a0_a8b5_5e9957766792 - mwb44117f5_20b2_495e_adf3_3467cd119fd6 * mwcedf8ecd_67bd_4b91_aa04_d58782dec2a4
   with mw11bb74b8_d908_46f0_ac4d_06e8dd1aa5ae (k53) = 3, mwb44117f5_20b2_495e_adf3_3467cd119fd6 (kr53) = 0.033
42. r54: ppMEK-ERK => ppMEK + pERK
   modifier: ppMEK-ERK
   rate = mwa4c71b8d_fb74_465b_b76e_cec4e4c95484 * mwcedf8ecd_67bd_4b91_aa04_d58782dec2a4
   with mwa4c71b8d_fb74_465b_b76e_cec4e4c95484 (k54) = 16
43. r55: ppMEK + pERK <=> ppMEK-pERK
   modifiers: ppMEK, pERK, ppMEK-pERK
   rate = mwc40b3165_cc16_4f78_86b5_e34f2731dcbb * mwf816df4c_4593_4d23_990f_0d7c15ddde5d * mwcc894c94_0ddf_42cc_913e_cdcc4d471d94 - mw8bff2fe0_b582_4020_8f05_83f14451b1c0 * mw6cb74b27_ffef_49bb_8ffb_622d552caa9e
   with mwc40b3165_cc16_4f78_86b5_e34f2731dcbb (k55) = 3, mw8bff2fe0_b582_4020_8f05_83f14451b1c0 (kr55) = 0.033
44. r56: ppMEK-pERK => ppMEK + ppERK
   modifier: ppMEK-pERK
   rate = mw3d07dc22_f821_49a5_9712_820ba9592353 * mw6cb74b27_ffef_49bb_8ffb_622d552caa9e
   with mw3d07dc22_f821_49a5_9712_820ba9592353 (k56) = 5.7
45. r57: Raf1active + Pase <=> Raf1active-Pase
   modifiers: Raf1active, Pase, Raf1active-Pase
   rate = mwa8f70790_9f44_4548_988e_49d13016d2f1 * mwaff92910_ed3d_40b9_a29c_e4866167e828 * mwbaaeb210_4806_4076_9d60_219f4ed945b6 - mwaad540b6_783e_4576_8862_ad522fd897db * mw19a33ad5_5ba4_46c7_84eb_c1287f02bcd5
   with mwa8f70790_9f44_4548_988e_49d13016d2f1 (k57) = 71.7, mwaad540b6_783e_4576_8862_ad522fd897db (kr57) = 0.2
46. r58: Raf1active-Pase => Raf1 + Pase
   modifier: Raf1active-Pase
   rate = mwfbc395b5_05b8_4e27_9696_c3ba52edaf74 * mw19a33ad5_5ba4_46c7_84eb_c1287f02bcd5
   with mwfbc395b5_05b8_4e27_9696_c3ba52edaf74 (k58) = 1
47. r59: ppMEK + Pase2 <=> ppMEK-Pase2
   modifiers: ppMEK, Pase2, ppMEK-Pase2
   rate = mwc489f472_68ce_44e7_aad1_f8d2f6dda4ff * mwf816df4c_4593_4d23_990f_0d7c15ddde5d * mwf9e2a044_7774_400b_a74e_a111b4a21f30 - mw56f1bdc0_66fd_47c0_806a_beeaf123e2f2 * mwcb572fe2_c3ac_40e7_8141_da7d55fce18a
   with mwc489f472_68ce_44e7_aad1_f8d2f6dda4ff (k59) = 14.3, mw56f1bdc0_66fd_47c0_806a_beeaf123e2f2 (kr59) = 0.8
48. r60: ppMEK-Pase2 => pMEK + Pase2
   modifier: ppMEK-Pase2
   rate = mwa17c895f_29d8_4977_a99f_cf9bf6216785 * mwcb572fe2_c3ac_40e7_8141_da7d55fce18a
   with mwa17c895f_29d8_4977_a99f_cf9bf6216785 (k60) = 0.058
49. r61: pMEK + Pase2 <=> pMEK-Pase2
   modifiers: pMEK, Pase2, pMEK-Pase2
   rate = mwafd23622_952d_44b3_a437_4aa12422add7 * mw9b25f809_18a1_4c14_8f4b_cf18e6d93c28 * mwf9e2a044_7774_400b_a74e_a111b4a21f30 - mw9d9a7d08_b19a_44f1_a806_151597049345 * mwa0acc0ac_5fac_4a42_a3be_e36db44994b0
   with mwafd23622_952d_44b3_a437_4aa12422add7 (k61) = 0.25, mw9d9a7d08_b19a_44f1_a806_151597049345 (kr61) = 0.5
50. r62: pMEK-Pase2 => MEK + Pase2
   modifier: pMEK-Pase2
   rate = mwac85fd83_4e73_43f1_9c42_01773349d50f * mwa0acc0ac_5fac_4a42_a3be_e36db44994b0
   with mwac85fd83_4e73_43f1_9c42_01773349d50f (k62) = 0.058
51. r63: ppERK + Pase3 <=> ppERK-Pase3
   modifiers: ppERK, Pase3, ppERK-Pase3
   rate = mwd23d026b_c5b7_4742_aab9_b9beb18ec9bc * mwd784228d_0cb5_468a_ac70_02d8f04b3d9c * mwd087f76b_65dc_47f1_ba21_c43774457686 - mwf4c4d7a7_1498_4f6c_9d72_cd5cb012146c * mwa7e3103a_6394_472c_b0f4_8ed527f68604
   with mwd23d026b_c5b7_4742_aab9_b9beb18ec9bc (k63) = 7, mwf4c4d7a7_1498_4f6c_9d72_cd5cb012146c (kr63) = 0.6
52. r64: ppERK-Pase3 => pERK + Pase3
   modifier: ppERK-Pase3
   rate = mwe3e5abe4_9f92_43eb_92e4_cea771f5bf14 * mwa7e3103a_6394_472c_b0f4_8ed527f68604
   with mwe3e5abe4_9f92_43eb_92e4_cea771f5bf14 (k64) = 0.27
53. r66: pERK-Pase3 => ERK + Pase3
   modifier: pERK-Pase3
   rate = mwa617804d_95cc_4197_a39b_264a2c66b5a3 * mw35f5adaa_d1c0_433c_817d_76e317f4cb15
   with mwa617804d_95cc_4197_a39b_264a2c66b5a3 (k66) = 0.3
54. r65: pERK + Pase3 <=> pERK-Pase3
   modifiers: pERK, Pase3, pERK-Pase3
   rate = mw254868f8_c9fb_493c_bc1d_807cc83c18e6 * mwcc894c94_0ddf_42cc_913e_cdcc4d471d94 * mwd087f76b_65dc_47f1_ba21_c43774457686 - mw78a41659_4abc_4614_9e83_38cbfe1c5262 * mw35f5adaa_d1c0_433c_817d_76e317f4cb15
   with mw254868f8_c9fb_493c_bc1d_807cc83c18e6 (k65) = 5, mw78a41659_4abc_4614_9e83_38cbfe1c5262 (kr65) = 0.5
55. r67: ppERK + pEGF-EGFR2-pShc-Grb2-SOS <=> ppERK-pEGF-EGFR2-pShc-Grb2-SOS
   modifiers: ppERK, pEGF-EGFR2-pShc-Grb2-SOS, ppERK-pEGF-EGFR2-pShc-Grb2-SOS
   rate = mwbc2119ce_ade3_4e2a_a3bc_a29cd77adf72 * mwd784228d_0cb5_468a_ac70_02d8f04b3d9c * mwfbda4e09_0cbb_49bc_ae69_f88b7a79ed21 - mw54b0e5e9_710f_438e_a8d3_749c594667bc * mw5babe3d5_a9af_4dfd_ac01_35474ef64af2
   with mwbc2119ce_ade3_4e2a_a3bc_a29cd77adf72 (k67) = 8.898, mw54b0e5e9_710f_438e_a8d3_749c594667bc (kr67) = 1
56. r68: ppERK-pEGF-EGFR2-pShc-Grb2-SOS => ppERK + pEGF-EGFR2 + pShc + Grb2 + pSOS
   modifier: ppERK-pEGF-EGFR2-pShc-Grb2-SOS
   rate = mw1ddaf9f4_dcab_4dc2_a6fa_5ce85b9d7a3a * mw5babe3d5_a9af_4dfd_ac01_35474ef64af2
   with mw1ddaf9f4_dcab_4dc2_a6fa_5ce85b9d7a3a (k68) = 0.0426
57. r69: ppERK + pEGF-EGFR2-Grb2-SOS <=> ppERK-pEGF-EGFR2-Grb2-SOS
   modifiers: ppERK, pEGF-EGFR2-Grb2-SOS, ppERK-pEGF-EGFR2-Grb2-SOS
   rate = mw60892818_7ef4_4f65_8003_9700a708c66c * mwd784228d_0cb5_468a_ac70_02d8f04b3d9c * mwf8cc7834_bf4f_4ccd_8235_d0890badf0f6 - mw6843d346_6e9f_43d5_97f6_1059f164aa16 * mw31261227_9cd6_4059_a0bb_04dbf4888080
   with mw60892818_7ef4_4f65_8003_9700a708c66c (k69) = 8.898, mw6843d346_6e9f_43d5_97f6_1059f164aa16 (kr69) = 1
58. r70: ppERK-pEGF-EGFR2-Grb2-SOS => ppERK + pEGF-EGFR2 + Grb2 + pSOS
   modifier: ppERK-pEGF-EGFR2-Grb2-SOS
   rate = mwdaa378da_64fe_4ea4_b79d_c25733837b9f * mw31261227_9cd6_4059_a0bb_04dbf4888080
   with mwdaa378da_64fe_4ea4_b79d_c25733837b9f (k70) = 0.0426
59. r71: pSOS => SOS
   modifier: pSOS
   rate = mw3f5e2165_9bb6_4ac3_992e_50943dd2ea05 * mw31ac308f_da36_4f73_830f_67f3e5b945d9
   with mw3f5e2165_9bb6_4ac3_992e_50943dd2ea05 (k71) = 0.002
60. r72: ProEGFR => EGFR
   modifier: ProEGFR
   rate = mwe49ede89_014e_40f2_acfd_0d1a0cd11fe7 * mw0a0ca6ba_cb28_44c7_a0c0_1593cb720966
   with mwe49ede89_014e_40f2_acfd_0d1a0cd11fe7 (k72) = 0.005
61. r73: pEGF-EGFR2-pShc-Grb2-SOS + cbl <=> pEGF-EGFR2-pShc-Grb2-SOS-cbl
   modifiers: pEGF-EGFR2-pShc-Grb2-SOS, cbl, pEGF-EGFR2-pShc-Grb2-SOS-cbl
   rate = mw90873203_7a5d_4fca_a789_5e989ff0c999 * mwfbda4e09_0cbb_49bc_ae69_f88b7a79ed21 * mw19122f7d_f92e_4dc0_922f_6b681db65b0b - mw92d81b3b_fa59_4637_8540_8cb8482490d9 * mwb1bc2058_e6d8_4680_9e6c_d27bb366cde0
   with mw90873203_7a5d_4fca_a789_5e989ff0c999 (k73) = 0.2, mw92d81b3b_fa59_4637_8540_8cb8482490d9 (k73r) = 0.0025
62. r74: pEGF-EGFR2-pShc-Grb2-SOS-cbl + EPn <=> pEGF-EGFR2-pShc-Grb2-SOS-cbl-EPn
   modifiers: pEGF-EGFR2-pShc-Grb2-SOS-cbl, EPn, pEGF-EGFR2-pShc-Grb2-SOS-cbl-EPn
   rate = mwcc2a950d_261b_4fd7_9c08_9f3c194ba09d * mwb1bc2058_e6d8_4680_9e6c_d27bb366cde0 * mwb2366216_0b3c_4f28_8303_fec92c68dd57 - mw1351daea_68be_404a_b7b0_105920ff3371 * mw06b8aada_c92a_48eb_8ee7_af3778cfe62f
   with mwcc2a950d_261b_4fd7_9c08_9f3c194ba09d (k74) = 2, mw1351daea_68be_404a_b7b0_105920ff3371 (k74r) = 0.05
63. r75: pEGF-EGFR2-pShc-Grb2-SOS-cbl-EPn => cbl + Grb2-SOS + EPn + pShc
   modifier: pEGF-EGFR2-pShc-Grb2-SOS-cbl-EPn
   rate = mwc6b3c76f_af7b_488c_8751_28f1d9ab90a1 * mw06b8aada_c92a_48eb_8ee7_af3778cfe62f
   with mwc6b3c76f_af7b_488c_8751_28f1d9ab90a1 (k75) = 0.0005
64. r76: pEGF-EGFR2-Grb2-SOS + cbl <=> pEGF-EGFR2-Grb2-SOS-cbl
   modifiers: pEGF-EGFR2-Grb2-SOS, cbl, pEGF-EGFR2-Grb2-SOS-cbl
   rate = mwf9c81339_e73a_45b5_a714_0854b718d44f * mwf8cc7834_bf4f_4ccd_8235_d0890badf0f6 * mw19122f7d_f92e_4dc0_922f_6b681db65b0b - mw587125c7_6092_4627_9cdd_2415b77a8307 * mw481cd12b_61ba_44e5_93bf_8b88c6c4a4e7
   with mwf9c81339_e73a_45b5_a714_0854b718d44f (k76) = 0.2, mw587125c7_6092_4627_9cdd_2415b77a8307 (k76r) = 0.0025
65. r77: pEGF-EGFR2-Grb2-SOS-cbl + EPn <=> pEGF-EGFR2-Grb2-SOS-cbl-EPn
   modifiers: pEGF-EGFR2-Grb2-SOS-cbl, EPn, pEGF-EGFR2-Grb2-SOS-cbl-EPn
   rate = mwa575cf96_3d57_4222_ac71_bd17006ef035 * mw481cd12b_61ba_44e5_93bf_8b88c6c4a4e7 * mwb2366216_0b3c_4f28_8303_fec92c68dd57 - mwf7658bc6_acb6_411e_ae2c_9d8de7738d5f * mw1d5948e7_5504_4224_9d71_227911b4f1ee
   with mwa575cf96_3d57_4222_ac71_bd17006ef035 (k77) = 2, mwf7658bc6_acb6_411e_ae2c_9d8de7738d5f (k77r) = 0.05
66. r78: pEGF-EGFR2-Grb2-SOS-cbl-EPn => cbl + Grb2-SOS + EPn
   modifier: pEGF-EGFR2-Grb2-SOS-cbl-EPn
   rate = mwa137184a_0eb0_4bcb_971c_8e19231b2c07 * mw1d5948e7_5504_4224_9d71_227911b4f1ee
   with mwa137184a_0eb0_4bcb_971c_8e19231b2c07 (k78) = 0.0005
67. r79: pEGF-EGFR2 + cbl <=> pEGF-EGFR2-cbl
   modifiers: pEGF-EGFR2, cbl, pEGF-EGFR2-cbl
   rate = mwfa680314_051c_4b10_afc9_7e7fbee49e3f * mwbfcf6773_1915_432c_b1d2_1f246094cc74 * mw19122f7d_f92e_4dc0_922f_6b681db65b0b - mw97b9ab43_02ae_4e42_a524_6b781633a255 * mwec1b368b_8f73_47eb_9636_9956389836eb
   with mwfa680314_051c_4b10_afc9_7e7fbee49e3f (k79) = 0.2, mw97b9ab43_02ae_4e42_a524_6b781633a255 (k79r) = 0.0005
68. r80: pEGF-EGFR2-cbl + EPn <=> pEGF-EGFR2-cbl-EPn
   modifiers: pEGF-EGFR2-cbl, EPn, pEGF-EGFR2-cbl-EPn
   rate = mwcc0d3fcd_9b9e_4390_b588_e57b57d89d22 * mwec1b368b_8f73_47eb_9636_9956389836eb * mwb2366216_0b3c_4f28_8303_fec92c68dd57 - mw56f1be7e_e303_4a72_be17_5bd08e3eb1f2 * mwa455ec7e_1a12_4659_95a2_a5695d09ca60
   with mwcc0d3fcd_9b9e_4390_b588_e57b57d89d22 (k80) = 2, mw56f1be7e_e303_4a72_be17_5bd08e3eb1f2 (kr80) = 0.05
69. r81: pEGF-EGFR2-cbl-EPn => cbl + EPn
   modifier: pEGF-EGFR2-cbl-EPn
   rate = mw1decb177_5075_41f3_a348_ca13b8f4497e * mwa455ec7e_1a12_4659_95a2_a5695d09ca60
   with mw1decb177_5075_41f3_a348_ca13b8f4497e (k81) = 0.0005
70. r82: pEGF-EGFR2 + PI3K <=> pEGF-EGFR2-PI3K
   modifiers: pEGF-EGFR2, PI3K, pEGF-EGFR2-PI3K
   rate = mw001b8124_b461_482a_8c8e_30bffc6718f7 * mwbfcf6773_1915_432c_b1d2_1f246094cc74 * mw2ba1db9a_4483_44fa_a3a2_b4a5ea66898c - mw40eca7d6_80b2_4926_9c2f_330422db0814 * mw0dc4e5eb_4366_4799_bebc_cfcffe5c06f5
   with mw001b8124_b461_482a_8c8e_30bffc6718f7 (k82) = 14, mw40eca7d6_80b2_4926_9c2f_330422db0814 (kr82) = 0.1743
71. r83: pEGF-EGFR2-PI3K <=> pEGF-EGFR2-pPI3K
   modifiers: pEGF-EGFR2-PI3K, pEGF-EGFR2-pPI3K
   rate = mwf3d00ca5_89dc_4693_92ec_a47db8150144 * mw0dc4e5eb_4366_4799_bebc_cfcffe5c06f5 - mw91a84697_3231_4fa6_b6ff_d69ee86056dc * mw1e591998_65c0_484e_8a3b_537a38d94de1
   with mwf3d00ca5_89dc_4693_92ec_a47db8150144 (k83) = 33.72, mw91a84697_3231_4fa6_b6ff_d69ee86056dc (kr83) = 0.0003372
72. r84: pEGF-EGFR2-PI3K <=> pEGF-EGFR2 + pPI3K
   modifiers: pEGF-EGFR2-PI3K, pEGF-EGFR2, pPI3K
   rate = mw901b5284_bdae_4040_b77d_10f1ec267f06 * mw0dc4e5eb_4366_4799_bebc_cfcffe5c06f5 - mw94cadd24_0432_4f89_a6fc_96cb0475c44e * mwbfcf6773_1915_432c_b1d2_1f246094cc74 * mw78e207c4_4faf_4b48_8e22_1ee666e9cc4c
   with mw901b5284_bdae_4040_b77d_10f1ec267f06 (k84) = 0.09, mw94cadd24_0432_4f89_a6fc_96cb0475c44e (kr84) = 0.1764
73. r85: TP4 + pPI3K <=> TP4-pPI3K
   modifiers: TP4, pPI3K, TP4-pPI3K
   rate = mw688106ee_719d_4995_b1a0_faeefdb0af5a * mwfc4a9c3d_3ebb_4033_8b7d_f4d7613d2078 * mw78e207c4_4faf_4b48_8e22_1ee666e9cc4c - mw85c8ff7d_8d7c_4403_8a58_4996a3e6ac28 * mwbd6bb050_89bd_41df_8cea_d2e1fb77bafe
   with mw688106ee_719d_4995_b1a0_faeefdb0af5a (k85) = 1, mw85c8ff7d_8d7c_4403_8a58_4996a3e6ac28 (kr85) = 0.038
74. r86: TP4-pPI3K => TP4-PI3K
   modifier: TP4-pPI3K
   rate = mw4f6f44d9_408e_49b2_bedf_d34b2448725e * mwbd6bb050_89bd_41df_8cea_d2e1fb77bafe
   with mw4f6f44d9_408e_49b2_bedf_d34b2448725e (k86) = 0.595
75. r87: TP4-PI3K <=> TP4 + PI3K
   modifiers: TP4-PI3K, TP4, PI3K
   rate = mwd3e2533f_8d57_407c_834d_e0dde30b7f4a * mw7033dfd6_53c5_433b_a132_f8cb34dea20f - mwbd416b7b_f9b6_4464_b9e8_be4ac001d13d * mwfc4a9c3d_3ebb_4033_8b7d_f4d7613d2078 * mw2ba1db9a_4483_44fa_a3a2_b4a5ea66898c
   with mwd3e2533f_8d57_407c_834d_e0dde30b7f4a (k87) = 4.7e-06, mwbd416b7b_f9b6_4464_b9e8_be4ac001d13d (kr87) = 2.297e-06
76. r88: pPI3K + PIP2 <=> pPI3K-PIP2
   modifiers: pPI3K, PIP2, pPI3K-PIP2
   rate = mw64664eb9_353a_4f1d_a8dc_e22bcb06e2c2 * mw78e207c4_4faf_4b48_8e22_1ee666e9cc4c * mwb561d9f3_a9ed_4bdb_8d40_87be5cc3237a - mw0573df9d_f365_40b7_83d4_3846a05aefdc * mw014cc419_b720_4b90_9192_2ec6e706c87d
   with mw64664eb9_353a_4f1d_a8dc_e22bcb06e2c2 (k88) = 25, mw0573df9d_f365_40b7_83d4_3846a05aefdc (kr88) = 3.5
77. r89: pPI3K-PIP2 => pPI3K + PIP3
   modifier: pPI3K-PIP2
   rate = mw134431c3_e8e5_4375_89a0_2c51a03d65dd * mw014cc419_b720_4b90_9192_2ec6e706c87d
   with mw134431c3_e8e5_4375_89a0_2c51a03d65dd (k89) = 25
78. r90: Akt + PIP3 <=> Aktm
   modifiers: Akt, PIP3, Aktm
   rate = mw22510791_ef7e_4373_907c_9eecbc8adda7 * mwcef73e0e_d195_4077_ae71_723664ee1602 * mwd7f41594_8377_4e2e_9528_45d5a82ffdb4 - mwf59d397b_cfee_4a84_9279_134cc951db8c * mw62bf5275_ce02_4e86_b3b6_3f87a335e1de
   with mw22510791_ef7e_4373_907c_9eecbc8adda7 (k90) = 10, mwf59d397b_cfee_4a84_9279_134cc951db8c (kr90) = 1
79. r91: Aktm + PDK1 <=> Aktm-PDK1
   modifiers: Aktm, PDK1, Aktm-PDK1
   rate = mwe2aded94_f2b5_4513_8670_71a86abf7968 * mw62bf5275_ce02_4e86_b3b6_3f87a335e1de * mw6e01967b_3e2a_433d_bec6_9f9cf3ba243c - mw8d6eacb6_7184_4564_8cde_53e93add2146 * mw6353aa36_d4a4_4254_8a1f_1f7f571d4233
   with mwe2aded94_f2b5_4513_8670_71a86abf7968 (k91) = 10, mw8d6eacb6_7184_4564_8cde_53e93add2146 (kr91) = 1
80. r92: Aktm-PDK1 => pAktm-PDK1
   modifier: Aktm-PDK1
   rate = mw3c3648cb_6d56_4d9d_be47_129483778fd6 * mw6353aa36_d4a4_4254_8a1f_1f7f571d4233
   with mw3c3648cb_6d56_4d9d_be47_129483778fd6 (k92) = 10
81. r93: pAktm-PDK1 <=> pAktm + PDK1
   modifiers: pAktm-PDK1, pAktm, PDK1
   rate = mw98405e53_330b_4a64_a700_a62bb3f21426 * mwc1935afc_56b1_4a87_923c_ae6d82455d80 - mw11f8de84_6639_486d_bf17_8f7021f54b66 * mw3d81860d_d786_4fcc_b8bb_64f1a2d7739d * mw6e01967b_3e2a_433d_bec6_9f9cf3ba243c
   with mw98405e53_330b_4a64_a700_a62bb3f21426 (k93) = 0.1, mw11f8de84_6639_486d_bf17_8f7021f54b66 (kr93) = 0.005
82. r94: pAktm <=> pAkt + PIP3
   modifiers: pAktm, pAkt, PIP3
   rate = mw65e1222f_39ad_4a29_ae76_04b7d591af38 * mw3d81860d_d786_4fcc_b8bb_64f1a2d7739d - mw11e520e6_b1f1_4802_af71_92a2bd9cb644 * mw16796ffe_4764_4a9f_942e_149f42c1cd28 * mwd7f41594_8377_4e2e_9528_45d5a82ffdb4
   with mw65e1222f_39ad_4a29_ae76_04b7d591af38 (k94) = 1, mw11e520e6_b1f1_4802_af71_92a2bd9cb644 (kr94) = 0.001
83. r95: pAkt-Takt => Akt-Takt
   modifier: pAkt-Takt
   rate = mw6a4e035b_11a7_4155_9a78_cfba13631cb1 * mwa6e82fc9_a0ce_461c_93c8_17f3c807c1a1
   with mw6a4e035b_11a7_4155_9a78_cfba13631cb1 (k95) = 0.05
84. r96: Akt-Takt <=> Akt + Takt
   modifiers: Akt-Takt, Akt, Takt
   rate = mw6eebbe41_cf28_46e8_930c_26f50e08d602 * mw236a3250_4c96_4f6e_b94c_ab3d12852801 - mw751c2663_d807_482f_991b_c8032cb6d996 * mwcef73e0e_d195_4077_ae71_723664ee1602 * mw11a8b702_b8ac_4513_b4aa_063e51089812
   with mw6eebbe41_cf28_46e8_930c_26f50e08d602 (k96) = 0.001, mw751c2663_d807_482f_991b_c8032cb6d996 (kr96) = 0.001
85. r97: pAkt + Takt <=> pAkt-Takt
   modifiers: pAkt, Takt, pAkt-Takt
   rate = mwd2d0b340_bbdb_40bd_9eac_992a2a402b94 * mw16796ffe_4764_4a9f_942e_149f42c1cd28 * mw11a8b702_b8ac_4513_b4aa_063e51089812 - mwb1b46773_a218_4f99_a000_a98fbc1275d7 * mwa6e82fc9_a0ce_461c_93c8_17f3c807c1a1
   with mwd2d0b340_bbdb_40bd_9eac_992a2a402b94 (k97) = 10, mwb1b46773_a218_4f99_a000_a98fbc1275d7 (kr97) = 1
86. r98: pAktm + Takt <=> pAktm-Takt
   modifiers: pAktm, Takt, pAktm-Takt
   rate = mw193f2553_1ab3_4b07_9b4b_201ee9e08c96 * mw3d81860d_d786_4fcc_b8bb_64f1a2d7739d * mw11a8b702_b8ac_4513_b4aa_063e51089812 - mwb7292ff5_dd13_41aa_b9b8_2c0c75d35fb1 * mw1a0cb97a_b657_430b_963c_92217f643081
   with mw193f2553_1ab3_4b07_9b4b_201ee9e08c96 (k98) = 10, mwb7292ff5_dd13_41aa_b9b8_2c0c75d35fb1 (kr98) = 1
87. r99: pAktm-Takt => Aktm-Takt
   modifier: pAktm-Takt
   rate = mwf4069175_b898_4633_ac1e_20f44431c36a * mw1a0cb97a_b657_430b_963c_92217f643081
   with mwf4069175_b898_4633_ac1e_20f44431c36a (k99) = 0.05
88. r100: Aktm-Takt <=> Aktm + Takt
   modifiers: Aktm-Takt, Aktm, Takt
   rate = mw6d852e8c_c64a_4926_80c4_781a9c04b20e * mw9b937ca3_0d82_46d5_8f5a_0f9701002797 - mw4d614bfc_3e20_450e_8890_6326afd0a0d7 * mw62bf5275_ce02_4e86_b3b6_3f87a335e1de * mw11a8b702_b8ac_4513_b4aa_063e51089812
   with mw6d852e8c_c64a_4926_80c4_781a9c04b20e (k100) = 0.001, mw4d614bfc_3e20_450e_8890_6326afd0a0d7 (kr100) = 0.001
89. r101: pAktm-PDK1 + Takt <=> pAktm-PDK1-Takt
   modifiers: pAktm-PDK1, Takt, pAktm-PDK1-Takt
   rate = mw3676a900_b098_4a74_a511_e15984ca0cd2 * mwc1935afc_56b1_4a87_923c_ae6d82455d80 * mw11a8b702_b8ac_4513_b4aa_063e51089812 - mwf68a0726_94b5_4be1_933f_1ac48053601d * mw57a44eb0_ace7_4294_905a_219e87d3c281
   with mw3676a900_b098_4a74_a511_e15984ca0cd2 (k101) = 10, mwf68a0726_94b5_4be1_933f_1ac48053601d (kr101) = 1
90. r102: pAktm-PDK1-Takt => Aktm-PDK1-Takt
   modifier: pAktm-PDK1-Takt
   rate = mwb4f0353c_d140_44cc_ab75_566fcc2909c5 * mw57a44eb0_ace7_4294_905a_219e87d3c281
   with mwb4f0353c_d140_44cc_ab75_566fcc2909c5 (k102) = 0.05
91. r103: Aktm-PDK1-Takt <=> Aktm-PDK1 + Takt
   modifiers: Aktm-PDK1-Takt, Aktm-PDK1, Takt
   rate = mw6165953d_ce44_4b21_a18a_c401c04993f1 * mwd746a5d5_5e65_4a4c_9f84_0e4a3cb7d2fc - mw99a30aef_212a_4577_bcfd_8c5764057cca * mw6353aa36_d4a4_4254_8a1f_1f7f571d4233 * mw11a8b702_b8ac_4513_b4aa_063e51089812
   with mw6165953d_ce44_4b21_a18a_c401c04993f1 (k103) = 0.001, mw99a30aef_212a_4577_bcfd_8c5764057cca (kr103) = 0.001
92. r104: Raf1active => pRaf1active
   modifiers: pAkt_total (raises the rate), Raf1active
   rate = mw94b0216f_3353_4b36_b9b7_fd34a0510b08 * mwa6994523_5d45_4000_af0c_3e94073bf183 * mwaff92910_ed3d_40b9_a29c_e4866167e828 / (mw2034bbe7_27cc_410c_9870_1f8a5986dfa5 + mwaff92910_ed3d_40b9_a29c_e4866167e828)
   with mw94b0216f_3353_4b36_b9b7_fd34a0510b08 (Kon) = 0.1, mw2034bbe7_27cc_410c_9870_1f8a5986dfa5 (Km) = 0.2
93. r105: pRaf1active => Raf1active
   modifier: pRaf1active
   rate = mw0cea56f3_1cdb_410e_a5a4_f3635ba5c94b * mwdf92bdc0_f426_45b0_9ad0_876521f41312
   with mw0cea56f3_1cdb_410e_a5a4_f3635ba5c94b (k105) = 1
94. r106: pEGF-EGFR2 + STAT3c <=> pEGF-EGFR2-STAT3c
   modifiers: pEGF-EGFR2, STAT3c, pEGF-EGFR2-STAT3c
   rate = mw50a0e884_a88c_46a7_b985_788868bc1029 * mwbfcf6773_1915_432c_b1d2_1f246094cc74 * mw13abe2a6_9905_40e5_8c23_3fc8834b572a - mw2c88e0e2_e9c3_4e4c_bb2e_b0cd1f6420f4 * mw2fd710a6_7fe2_4484_bca6_59c187bade8b
   with mw50a0e884_a88c_46a7_b985_788868bc1029 (k106) = 5.5, mw2c88e0e2_e9c3_4e4c_bb2e_b0cd1f6420f4 (k106r) = 11.74
95. r107: pEGF-EGFR2-STAT3c => pEGF-EGFR2 + pSTAT3c
   modifier: pEGF-EGFR2-STAT3c
   rate = mw95e2190d_8e39_419b_ad26_7cc141f7b87b * mw2fd710a6_7fe2_4484_bca6_59c187bade8b
   with mw95e2190d_8e39_419b_ad26_7cc141f7b87b (K107) = 0.4
96. r108: pEGF-EGFR2 + pSTAT3c <=> pEGF-EGFR2-pSTAT3c
   modifiers: pEGF-EGFR2, pSTAT3c, pEGF-EGFR2-pSTAT3c
   rate = mw76d68ace_272d_4178_bba2_74dfdf260c70 * mwbfcf6773_1915_432c_b1d2_1f246094cc74 * mwb6a9aa2c_62e7_410f_9c33_dbe36dfcc4af - mwe37b936f_7781_4a01_b59b_96bd7db0c49e * mw341082a0_8017_4cc7_9d00_b1211a196072
   with mw76d68ace_272d_4178_bba2_74dfdf260c70 (K108) = 5, mwe37b936f_7781_4a01_b59b_96bd7db0c49e (K108r) = 0.5
97. r109: pSTAT3c + PP1 <=> pSTAT3c-PP1
   modifiers: pSTAT3c, PP1, pSTAT3c-PP1
   rate = mwb6701ead_d3f2_4eb3_8b08_341cea49a4b2 * mwb6a9aa2c_62e7_410f_9c33_dbe36dfcc4af * mwcea1f1c1_2f85_4af1_98ea_ef14cf580c09 - mwa5016035_3f9f_44fc_9f69_1d7a0155eb36 * mwdc34472c_a6f9_4002_951d_e0e8da64eb42
   with mwb6701ead_d3f2_4eb3_8b08_341cea49a4b2 (k109) = 1, mwa5016035_3f9f_44fc_9f69_1d7a0155eb36 (k109r) = 0.2
98. r110: pSTAT3c-PP1 => STAT3c + PP1
   modifier: pSTAT3c-PP1
   rate = mw26164d03_adda_4a21_b5ac_59e1d5a8d8ab * mwdc34472c_a6f9_4002_951d_e0e8da64eb42
   with mw26164d03_adda_4a21_b5ac_59e1d5a8d8ab (k110) = 0.003
99. r111: pSTAT3c + pSTAT3c <=> pSTAT3c-pSTAT3c
   modifiers: pSTAT3c, pSTAT3c-pSTAT3c
   rate = mw9fe16c2b_7271_4e4f_b6de_c149721a3198 * mwb6a9aa2c_62e7_410f_9c33_dbe36dfcc4af * mwb6a9aa2c_62e7_410f_9c33_dbe36dfcc4af - mw74ea5b55_ead0_4b6f_8da0_fd1dcf7e231d * mw4f575c55_7dff_45d7_94ad_cda9621d5b63
   with mw9fe16c2b_7271_4e4f_b6de_c149721a3198 (k111) = 20, mw74ea5b55_ead0_4b6f_8da0_fd1dcf7e231d (k111r) = 0.1
100. r112: pSTAT3c-pSTAT3c + PP1 <=> pSTAT3c-pSTAT3c-PP1
   modifiers: pSTAT3c-pSTAT3c, PP1, pSTAT3c-pSTAT3c-PP1
   rate = mw8cbe6595_6f16_4704_afe2_0dd043a175fa * mw4f575c55_7dff_45d7_94ad_cda9621d5b63 * mwcea1f1c1_2f85_4af1_98ea_ef14cf580c09 - mw21d22acd_ddd4_4794_9700_52201984f75b * mw472d5cb9_120e_4f60_bbae_1ae2552837dd
   with mw8cbe6595_6f16_4704_afe2_0dd043a175fa (k112) = 1, mw21d22acd_ddd4_4794_9700_52201984f75b (k112r) = 0.2
101. r113: pSTAT3c-pSTAT3c-PP1 => STAT3c-pSTAT3c + PP1
   modifier: pSTAT3c-pSTAT3c-PP1
   rate = mw81384973_14a0_4498_ab21_f70666d46d7f * mw472d5cb9_120e_4f60_bbae_1ae2552837dd
   with mw81384973_14a0_4498_ab21_f70666d46d7f (k113) = 0.003
102. r114: STAT3c + pSTAT3c <=> STAT3c-pSTAT3c
   modifiers: STAT3c, pSTAT3c, STAT3c-pSTAT3c
   rate = mw9f1a7f64_0b37_42df_9dd5_e1a44efdcbba * mw13abe2a6_9905_40e5_8c23_3fc8834b572a * mwb6a9aa2c_62e7_410f_9c33_dbe36dfcc4af - mw366e6f17_4081_4cdc_9fa5_0aeb354d692c * mwd2c465fb_eea7_499a_8ea4_f318a64cb9ee
   with mw9f1a7f64_0b37_42df_9dd5_e1a44efdcbba (k114) = 0.0002, mw366e6f17_4081_4cdc_9fa5_0aeb354d692c (k114r) = 0.2
103. r115: pSTAT3c-pSTAT3c => pSTAT3n-pSTAT3n
   modifier: pSTAT3c-pSTAT3c
   rate = mw1df2caba_8e41_4fe5_a1b5_7777eb98ed1c * mw4f575c55_7dff_45d7_94ad_cda9621d5b63
   with mw1df2caba_8e41_4fe5_a1b5_7777eb98ed1c (k115) = 0.005
104. r116: pSTAT3n + pSTAT3n <=> pSTAT3n-pSTAT3n
   modifiers: pSTAT3n, pSTAT3n-pSTAT3n
   rate = mw5a798f7a_b4eb_4a27_b413_4ff3956b90e9 * mwe3fd7f65_b0d1_44d9_b6f3_d2f7d332f664 * mwe3fd7f65_b0d1_44d9_b6f3_d2f7d332f664 - mw54178365_18c1_47e0_94ee_6b96582c52ef * mw4110f531_7513_4786_8896_7c9d969ff558
   with mw5a798f7a_b4eb_4a27_b413_4ff3956b90e9 (k116) = 20, mw54178365_18c1_47e0_94ee_6b96582c52ef (k116r) = 0.1
105. r117: pSTAT3n-pSTAT3n + PP2 <=> pSTAT3n-pSTAT3n-PP2
   modifiers: pSTAT3n-pSTAT3n, PP2, pSTAT3n-pSTAT3n-PP2
   rate = mw1ff4e75e_fce5_4a7a_907b_05df4981f80b * mw4110f531_7513_4786_8896_7c9d969ff558 * mw0e1be972_fded_4bff_a93d_091ec942485f - mw8b269d52_eda9_4dd1_8616_ebcf29c971fa * mw0facb8f2_95cf_4ddf_a959_b24ba64f320b
   with mw1ff4e75e_fce5_4a7a_907b_05df4981f80b (k117) = 1, mw8b269d52_eda9_4dd1_8616_ebcf29c971fa (k117r) = 0.2
106. r118: pSTAT3n-pSTAT3n-PP2 => STAT3n-pSTAT3n + PP2
   modifier: pSTAT3n-pSTAT3n-PP2
   rate = mw90b25c4b_ad1a_4ee5_ae20_c60451484516 * mw0facb8f2_95cf_4ddf_a959_b24ba64f320b
   with mw90b25c4b_ad1a_4ee5_ae20_c60451484516 (k118) = 0.005
107. r119: STAT3n + pSTAT3n <=> STAT3n-pSTAT3n
   modifiers: STAT3n, pSTAT3n, STAT3n-pSTAT3n
   rate = mwa0806e7a_a90d_4187_9c37_6d9ea569a447 * mw960bddeb_e567_46dd_b2f3_ed5e6a5c7972 * mwe3fd7f65_b0d1_44d9_b6f3_d2f7d332f664 - mw95cb9071_56e2_447d_b7c7_59ac96baa623 * mw9686f53e_d343_45fd_b441_9c992219546a
   with mwa0806e7a_a90d_4187_9c37_6d9ea569a447 (k119) = 0.0002, mw95cb9071_56e2_447d_b7c7_59ac96baa623 (k119r) = 0.2
108. r120: pSTAT3n + PP2 <=> pSTAT3n-PP2
   modifiers: pSTAT3n, PP2, pSTAT3n-PP2
   rate = mwba545ecf_c7d4_4a6c_8c47_9e91f052d5a9 * mwe3fd7f65_b0d1_44d9_b6f3_d2f7d332f664 * mw0e1be972_fded_4bff_a93d_091ec942485f - mw01c5ceef_57a1_4baa_b2cd_fd39e9588a10 * mw8c85ff7f_6368_4b11_a2ed_ce83481b55e6
   with mwba545ecf_c7d4_4a6c_8c47_9e91f052d5a9 (k120) = 1, mw01c5ceef_57a1_4baa_b2cd_fd39e9588a10 (k120r) = 0.2
109. r121: pSTAT3n-PP2 => STAT3n + PP2
   modifier: pSTAT3n-PP2
   rate = mw7aba6db3_c7ec_4192_bb5e_0ac4b466c1a5 * mw8c85ff7f_6368_4b11_a2ed_ce83481b55e6
   with mw7aba6db3_c7ec_4192_bb5e_0ac4b466c1a5 (k121) = 0.005
110. r122: STAT3n => STAT3c
   modifier: STAT3n
   rate = mw31eb851a_c381_419d_b694_f158b7f5cfb6 * mw960bddeb_e567_46dd_b2f3_ed5e6a5c7972
   with mw31eb851a_c381_419d_b694_f158b7f5cfb6 (k122) = 0.05
111. r123: PIP3 => PIP2
   modifier: PIP3
   rate = mwa5567196_f821_479b_973b_f0967a3eb761 * mwd7f41594_8377_4e2e_9528_45d5a82ffdb4
   with mwa5567196_f821_479b_973b_f0967a3eb761 (k123) = 17
112. r124: pEGF-EGFR2-STAT3c + cbl <=> pEGF-EGFR2-STAT3c-cbl
   modifiers: pEGF-EGFR2-STAT3c, cbl, pEGF-EGFR2-STAT3c-cbl
   rate = mw693f22fe_7af9_4af8_a026_faace261163b * mw2fd710a6_7fe2_4484_bca6_59c187bade8b * mw19122f7d_f92e_4dc0_922f_6b681db65b0b - mw4e34dd0b_2ef1_4805_ba4a_2c859bdcb5e2 * mw9da19d39_6d91_41d0_b101_f7748391705a
   with mw693f22fe_7af9_4af8_a026_faace261163b (k124) = 0.2, mw4e34dd0b_2ef1_4805_ba4a_2c859bdcb5e2 (kr124) = 0.005
113. r125: pEGF-EGFR2-STAT3c-cbl + EPn <=> pEGF-EGFR2-STAT3c-cbl-EPn
   modifiers: pEGF-EGFR2-STAT3c-cbl, EPn, pEGF-EGFR2-STAT3c-cbl-EPn
   rate = mw6ccc709f_7522_4378_9862_9182b326736f * mw9da19d39_6d91_41d0_b101_f7748391705a * mwb2366216_0b3c_4f28_8303_fec92c68dd57 - mw52cfcb04_5483_4dca_a06f_d1132baa2665 * mw741407c8_029b_44ed_9799_02eb9d90ec9a
   with mw6ccc709f_7522_4378_9862_9182b326736f (k125) = 2, mw52cfcb04_5483_4dca_a06f_d1132baa2665 (kr125) = 0.05
114. r126: pEGF-EGFR2-STAT3c-cbl-EPn => STAT3c + cbl + EPn
   modifier: pEGF-EGFR2-STAT3c-cbl-EPn
   rate = mw74529c03_0e18_4c1b_8704_a9816a9ea3d0 * mw741407c8_029b_44ed_9799_02eb9d90ec9a
   with mw74529c03_0e18_4c1b_8704_a9816a9ea3d0 (k126) = 0.0005
115. r127: pEGF-EGFR2-PI3K + cbl <=> pEGF-EGFR2-PI3K-cbl
   modifiers: pEGF-EGFR2-PI3K, cbl, pEGF-EGFR2-PI3K-cbl
   rate = mwe5304629_3bf5_4912_b431_190349f23010 * mw0dc4e5eb_4366_4799_bebc_cfcffe5c06f5 * mw19122f7d_f92e_4dc0_922f_6b681db65b0b - mw53f2f6aa_0608_4b23_bfe6_f27b10b55fe5 * mwbedcc124_dbf3_41ab_989e_6b0900d7590a
   with mwe5304629_3bf5_4912_b431_190349f23010 (k127) = 0.2, mw53f2f6aa_0608_4b23_bfe6_f27b10b55fe5 (kr127) = 0.005
116. r128: pEGF-EGFR2-PI3K-cbl + EPn <=> pEGF-EGFR2-PI3K-cbl-EPn
   modifiers: pEGF-EGFR2-PI3K-cbl, EPn, pEGF-EGFR2-PI3K-cbl-EPn
   rate = mwe6f05aa0_13b8_4d76_aaf0_680cc578302a * mwbedcc124_dbf3_41ab_989e_6b0900d7590a * mwb2366216_0b3c_4f28_8303_fec92c68dd57 - mw7018cad1_4fc0_4bbe_aa44_7fa2e01b424c * mw71d03aab_fcb6_4f78_a788_48f183d0b931
   with mwe6f05aa0_13b8_4d76_aaf0_680cc578302a (k128) = 2, mw7018cad1_4fc0_4bbe_aa44_7fa2e01b424c (kr128) = 0.05
117. r129: pEGF-EGFR2-PI3K-cbl-EPn => PI3K + EPn
   modifier: pEGF-EGFR2-PI3K-cbl-EPn
   rate = mwce8da2e5_1143_4235_805b_f7725e8473ec * mw71d03aab_fcb6_4f78_a788_48f183d0b931
   with mwce8da2e5_1143_4235_805b_f7725e8473ec (k129) = 0.0005

Rules and equations
- mwa6994523_5d45_4000_af0c_3e94073bf183 = mw16796ffe_4764_4a9f_942e_149f42c1cd28 + mw3d81860d_d786_4fcc_b8bb_64f1a2d7739d